A KEGG ortholog group

## Pathways
  Parkinson disease (map05012)
  Pathways of neurodegeneration - multiple diseases (map05022)

Name of this ortholog: synphilin-1
KEGG ortholog K04558
Symbol: SNCAIP

## Genes in model organisms
  Homo sapiens (human): SNCAIP
  Mus musculus (house mouse): Sncaip
  Rattus norvegicus (rat): Sncaip
  Danio rerio (zebrafish): sncaip

## References
  Engelender S et al. Synphilin-1 associates with alpha-synuclein and promotes the formation of cytosolic inclusions. Nat Genet 22:110-4 (1999) doi:10.1038/8820
